Drug: Sarecycline (USAN/INN)
KEGG drug D10666

## Properties
* Formula: C24H29N3O8
* Exact mass: 487.1955
* Mol weight: 487.50

## Efficacy
* Antibacterial

## Class
* Antibacterial
* DG01197  Tetracycline antibiotic

## Classification
* Anatomical Therapeutic Chemical (ATC) classification > J ANTIINFECTIVES FOR SYSTEMIC USE > J01 ANTIBACTERIALS FOR SYSTEMIC USE > J01A TETRACYCLINES > J01AA Tetracyclines > J01AA14 Sarecycline
* Drug groups > Antibacterial > DG01197  Tetracycline antibiotic > DG01848  Sarecycline
* Antimicrobials > Antibacterials > Protein biosynthesis inhibitor > Tetracycline
* New drug approvals in the USA [br08319.html] > New molecular entities and new therapeutic biological products
* New drug approvals in the USA, Europe and Japan [br08328.html] > Approval dates by FDA, EMA and PMDA

## Comment
* ATC code: J01AA14
* Chemical structure group: DG01848
* Product (DG01848): D10667<US>

## Cross-references
* CAS: 1035654-66-0
* PubChem: 254741627
* PDB-CCD: V7A[PDBj]
